Organism: Homo sapiens
Source: CollecTRI2
Regulator class: candidate transcription cofactor
Content: signed links from curated resources and from text mining of abstracts (ExTRI2); counts in brackets are statements of an increase or a decrease

Activated targets (5):
- CCR8 (C-C motif chemokine receptor 8): ExTRI2; PMID 25390351
- MAPK8 (mitogen-activated protein kinase 8): ExTRI2; PMID 12138158
- CREB1 (cAMP responsive element binding protein 1): ExTRI2; PMID 24436131
- TP53 (tumor protein p53): ExTRI2 (2 up, 0 down); PMID 30536326
- LEF1 (lymphoid enhancer binding factor 1): ExTRI2; PMID 37530485, 33165091

Repressed targets (6):
- ICAM1 (intercellular adhesion molecule 1): ExTRI2; PMID 27557500
- VCAM1 (vascular cell adhesion molecule 1): ExTRI2; PMID 27557500
- PTK2 (protein tyrosine kinase 2): ExTRI2; PMID 20018849, 36209205
- MAPK1 (mitogen-activated protein kinase 1): ExTRI2; PMID 11733513
- BBC3 (BCL2 binding component 3): ExTRI2; PMID 31142510
- KLK3 (kallikrein related peptidase 3): ExTRI2; PMID 31693867

Targets with no sign in the literature, given a positive sign by the database's default rules (2):
- AR (androgen receptor): ExTRI2; PMID 31693867
- GOLPH3 (golgi phosphoprotein 3): ExTRI2; PMID 30856787

Regulator: DUSP22 (dual specificity phosphatase 22)
